Organism: Helicobacter pylori (strain J99 / ATCC 700824) (Campylobacter pylori J99)

Sub-pathway: spermidine from putrescine
Step 1 of 1: Polyamine aminopropyltransferase, gene speE (jhp_0771), UniProt Q9ZL11, EC 2.5.1.16
  S-adenosyl 3-(methylsulfanyl)propylamine + putrescine = S-methyl-5'-thioadenosine + spermidine + H(+) [RHEA:12721]
  Location: Cytoplasm
  Function: Catalyzes the irreversible transfer of a propylamine group from the amino donor S-adenosylmethioninamine (decarboxy-AdoMet) to putrescine (1,4-diaminobutane) to yield spermidine.
  Evidence for the pathway: by sequence model

Pathway: spermidine biosynthesis (amine and polyamine biosynthesis) in Helicobacter pylori (strain J99 / ATCC 700824) (Campylobacter pylori J99).
